A compound

Properties:
* Formula: C5H11O10P2R

Reactions:
* this compound + H2O <=> Nucleoside 5'-phosphate + Orthophosphate (R11188, EC 3.1.3.97)

The compound described above: Nucleoside 3',5'-bisphosphate
KEGG compound C21158

Comment:
* Generic compound in reaction hierarchy

Cross-references:
* PubChem: 313369418
